Organism: Homo sapiens
Source: Surfaceome, subclasses

Members (5):
1. GPR107, GPR143, SLC52A1, SLC52A2, SLC52A3

Category: GPCR;Other